# Receptor activity-modifying protein 2 (gene RAMP2, UniProt O60895, HMDBP12700); also called Calcitonin-receptor-like receptor activity-modifying protein 2, CRLR activity-modifying protein 2

Organism: Homo sapiens
Specific function: Transports the calcitonin gene-related peptide type 1 receptor (CALCRL) to the plasma membrane. Acts as a receptor for adrenomedullin (AM) together with CALCRL.
Domains: RAMP (PF04901)

## Associated metabolites
Calcitonin gene-related peptide; Calcitonin; Adrenomedullin

## Pathways
Vascular smooth muscle contraction (map04270)

## Gene Ontology
Biological process: regulation of G-protein coupled receptor protein signaling pathway; calcium ion transport; G-protein coupled receptor signaling pathway; positive regulation of protein binding; negative regulation of inflammatory response to antigenic stimulus; positive regulation of vasculogenesis; sprouting angiogenesis; protein localization to plasma membrane; vasculogenesis; negative regulation of vascular permeability; protein transport; basement membrane assembly; adherens junction assembly; adrenomedullin receptor signaling pathway; amylin receptor signaling pathway; bicellular tight junction assembly; cellular response to vascular endothelial growth factor stimulus; intracellular protein transport; negative regulation of endothelial cell apoptotic process; vascular associated smooth muscle cell development; angiogenesis; regulation of blood pressure; response to hypoxia; adenylate cyclase-activating G-protein coupled receptor signaling pathway; positive regulation of gene expression; response to estradiol stimulus; heart development; cellular response to hormone stimulus; receptor internalization; female pregnancy; response to progesterone stimulus; positive regulation of angiogenesis
Cellular component: cell surface; cytoplasm; integral to plasma membrane; lysosome; adrenomedullin receptor complex; amylin receptor complex 2; plasma membrane; receptor complex; coated pit
Molecular function: coreceptor activity; adrenomedullin receptor activity; adrenomedullin binding

## References
PMID 15489334, PMID 16625196, PMID 9620797, PMID 30115739, PMID 22102369